Organism: Homo sapiens

Complexes listed under this subunit:
- RIGI x3, [this subunit] x3 [PDB; PDB:8g7v, PDB:8g7t, PDB:8g7u, PDB:7jl3, PDB:7jl1]

Subunit: RNF135